# Calcium/calmodulin-dependent protein kinase type IV (gene CAMK4, UniProt Q16566, HMDBP01381, locus 5q21.3); also called CaM kinase-GR, CaMK IV

Organism: Homo sapiens
EC: 2.7.11.17
Location: Nucleus; Cytoplasm
General function: Involved in calmodulin-dependent protein kinase activity
Specific function: Calcium/calmodulin-dependent protein kinase belonging to a proposed calcium-triggered signaling cascade. May be involved in transcriptional regulation. May be involved in regulation of microtubule dynamics. In vitro, phosphorylates CREB1, CREBBP, PRM2, MEF2A, MEF2D and STMN1/OP18. May be involved in spermatogenesis. May play a role in the consolidation/retention of hippocampus-dependent long-term memory
Domains: Pkinase (PF00069)

## Associated metabolites
Calcium; Adenosine triphosphate; ADP

## Gene Ontology
Component: intracellular part; cytoplasm; cell part
Function: protein kinase activity; binding; protein serine/threonine kinase activity; calmodulin-dependent protein kinase activity; calmodulin binding; catalytic activity; transferase activity; transferase activity, transferring phosphorus-containing groups; kinase activity; nucleoside binding; purine nucleoside binding; adenyl nucleotide binding; adenyl ribonucleotide binding; atp binding; protein binding
Process: metabolic process; phosphorylation; protein amino acid phosphorylation; phosphorus metabolic process; cellular metabolic process; phosphate metabolic process

## References
PMID 15489334, PMID 19608861, PMID 19413330, PMID 17344846, PMID 17192257, PMID 8089075, PMID 8194751, PMID 8107230, PMID 8702940, PMID 9154845, PMID 10617605, PMID 12065094, PMID 15143065